Protein: SMAD3 (SMAD family member 3)
Species: Homo sapiens
Database: PhosphoSitePlus regulatory sites
Protein type: DNA-binding; Nuclear receptor co-regulator; Transcription factor
UniProt: P84022

Modified sites with a known effect (18):
- T8 phosphorylation: MSSILPFtPPIVKRL | process: cell cycle regulation; transcription, inhibited; transcription, altered | PMID 15241418; 20736297
- K20 acetylation: KRLLGWKkGEQNGQE | process: carcinogenesis, induced; transcription, induced | note: upregulates immune response-related cytokines,  recruits myeloid-derived suppressor cells and promotion of metastasis | PMID 34392614
- K53 trimethylation: GQLDELEkAITTQNV | function: activity, induced; intracellular localization | process: carcinogenesis, induced; cell motility, induced | note: targeting SMAD3 K53/K333 methylation inhibits cancer metastasis; membrane localization;  promotes migration and invasion | PMID 35085106
- K117 acetylation: EFAFNMKkDEVCVNP | process: carcinogenesis, induced; transcription, induced | note: upregulates immune response-related cytokines,  recruits myeloid-derived suppressor cells and promotion of metastasis | PMID 34392614
- T179 phosphorylation: PQSNIPEtPPPGYLS | function: molecular association, regulation; intracellular localization; activity, inhibited | process: cell cycle regulation; carcinogenesis, induced; cell motility, induced; transcription, induced; signaling pathway regulation; transcription, altered; transcription, inhibited; cell growth, altered | protein binding: NEDD4L (induced); PIN1 (induced) | note: TGF-beta induced epithelial-to-mesenchymal transition (EMT) ; TGFB1 signaling | PMID 10197981; 15241418; 16156666; 19914168; 19917253; 19920136; 20736297; 26297431; 33051597
- S204 phosphorylation: NHSMDAGsPNLSPNP | function: molecular association, regulation; intracellular localization; activity, inhibited | process: transcription, induced; transcription, inhibited; signaling pathway regulation; transcription, altered; cell growth, altered | protein binding: TGFBR1 (induced) | note: inhibits TGF-B signaling | PMID 10197981; 15520018; 16156666; 20659902; 20736297; 34003249; 34360888; 34504019
- S208 phosphorylation: DAGSPNLsPNPMSPA | function: protein degradation; intracellular localization; activity, inhibited; phosphorylation | process: cell growth, induced; cell motility, inhibited; signaling pathway regulation; transcription, inhibited; transcription, altered; cell growth, altered | note: beta6 integrin expression; inhibits C-terminal phosphorylation and hence TGF-B signaling | PMID 10197981; 15520018; 16156666; 20736297; 31722981; 33676893; 34504019
- S213 phosphorylation: NLSPNPMsPAHNNLD | function: intracellular localization | process: cell cycle regulation; signaling pathway regulation; transcription, inhibited; transcription, altered; cell growth, altered | note: inhibits TGF-B signaling | PMID 10197981; 15241418; 20736297; 34360888
- S264 phosphorylation: VDGFTDPsNSERFCL | domain MH2 | function: protein stabilization; activity, inhibited; phosphorylation | process: cell differentiation, inhibited; cell growth, induced; transcription, inhibited; signaling pathway regulation | note: inhibits self phosphorylation and TGFB/SMAD pathway | PMID 32232430
- K333 trimethylation: WHPATVCkIPPGCNL | function: activity, induced; intracellular localization | process: carcinogenesis, induced; cell motility, induced | note: targeting SMAD3 K53/K333 methylation inhibits cancer metastasis; membrane localization;  promotes migration and invasion | PMID 35085106
- K333 acetylation: WHPATVCkIPPGCNL | domain MH2 | process: carcinogenesis, induced; cell growth, induced; transcription, induced; autophagy, inhibited | PMID 29520103; 32305562
- K378 acetylation: TIRMSFVkGWGAEYR | domain MH2 | function: activity, induced | process: transcription, induced | PMID 16862174; 32305562
- T388 phosphorylation: GAEYRRQtVTSTPCW | domain MH2 | function: molecular association, regulation | process: transcription, induced; transcription, inhibited | protein binding: CDK8 (induced); SMAD4 (induced); TUBB2B (induced) | note: ACTA2, collagen I, and fibronectin gene transcription ; cGMP-induced inhibition of SERPINE1 transcriptional activity | PMID 21868450; 24485922
- S416 phosphorylation: KVLTQMGsPSIRCSS | function: intracellular localization | note: nuclear translocation | PMID 18760948
- S418 phosphorylation: LTQMGSPsIRCSSVS | function: protein degradation; ubiquitination; intracellular localization; activity, inhibited | process: cell growth, inhibited; signaling pathway regulation | note: nuclear translocation; destabilizes the activated Smad3 and inhibits TGF-beta signaling | PMID 18760948; 18794808
- S422 phosphorylation: GSPSIRCsSVS____ | process: transcription, induced; transcription, altered | note: The triple mutants(S422/423/425A and S422/423/425D) were used in these experiments | PMID 25140527; 9380693
- S423 phosphorylation: SPSIRCSsVS_____ | function: activity, induced; intracellular localization; protein conformation | process: carcinogenesis, induced; transcription, induced; transcription, altered; signaling pathway regulation; cell growth, induced; cell differentiation, induced; cell motility, altered; autophagy, inhibited | note: The triple mutants(S422/423/425A and S422/423/425D) were used in these experiments | PMID 19115199; 21148321; 29520103; 31995604; 34003249; 35075279; 36461015; 9380693
- S425 phosphorylation: SIRCSSVs_______ | function: activity, induced; intracellular localization; protein conformation | process: carcinogenesis, induced; transcription, induced; transcription, altered; signaling pathway regulation; cell growth, induced; cell differentiation, induced; cell motility, altered; autophagy, inhibited | note: The triple mutants(S422/423/425A and S422/423/425D) were used in these experiments | PMID 19115199; 21148321; 25140527; 29520103; 31995604; 34003249; 35075279; 36461015; 9380693
